Nutsch2005_phototaxis_noncyc_repellent_dark (BioModels MODEL0403954746) (part 5 of 6)

Publication: PMID 17708428

A quantitative model of the switch cycle of an archaeal flagellar motor and its sensory control, Nutsch et al, Biophys. J. 2005 ( 16192281 ) and del Rosario et al, IET Syst. Biol. 2007 ( 17708428 ). This is the non-cyclic model for spontaneous simulations used in creating Figure 5C of del Rosario 2007. The value plotted in the figure is ks*A_43(t)/max(ks*A_43(t)), where ks is a model parameter. In the figure, the asymmetric model with 10% and 50% increase in parameter R_cw are compared with data for spontaneous, repellent and attractant stimuli.
There are 5 SBML models provided:
spontaneous simulations (all light parameters Iuv, Ibl and Ior are zero)
repellent dark (sensor via SRII but with Ibl = 0)
repellent light (sensor via SRII)
attractant dark (sensor via SRI but with Iuv=Ior=0)
attractant light (sensor via SRI)
The 5 SBML files are "symmetric" models since the parameters in the clockwise and counter-clockwise directions are equal. For the asymmetric simulations in Figure 5c, parameter R_cw must be increased 10% and 50%.
We provide the following Matlab code to plot figure 5c using the
Systems Biology Toolbox:
---- begining of Matlab code
myodeoptions = odeset('AbsTol', 1e-10, 'RelTol', 1e-8);
dark1 = linspace(0, 2, 1000);
lighton = linspace(2, 2+0.02, 100);
dark2 = linspace(2+0.02, 60, 1000);
%for spontaneous, no need to separate since all dark
tspan = [dark1,lighton(2:end),dark2(2:end)];
sbmodspont = SBmodel('Nutsch2005_phototaxis_noncyc_spont.xml');
sbmodrepdark = SBmodel('Nutsch2005_phototaxis_noncyc_rep_dark.xml');
sbmodreplight = SBmodel('Nutsch2005_phototaxis_noncyc_rep_light.xml');
sbmodattdark = SBmodel('Nutsch2005_phototaxis_noncyc_att_dark.xml');
sbmodattlight = SBmodel('Nutsch2005_phototaxis_noncyc_att_light.xml');
R_cw_nominal = SBparameters(sbmodspont, 'R_cw');
R_cw_10inc = R_cw_nominal + 0.1*R_cw_nominal;
R_cw_50inc = R_cw_nominal + 0.5*R_cw_nominal;
sbmodspont10 = SBparameters(sbmodspont, 'R_cw', R_cw_10inc);
sbmodspont50 = SBparameters(sbmodspont, 'R_cw', R_cw_50inc);
clear sbmodspont
sbmodrepdark10 = SBparameters(sbmodrepdark, 'R_cw', R_cw_10inc);
sbmodreplight10 = SBparameters(sbmodreplight, 'R_cw', R_cw_10inc);
sbmodrepdark50 = SBparameters(sbmodrepdark, 'R_cw', R_cw_50inc);
sbmodreplight50 = SBparameters(sbmodreplight, 'R_cw', R_cw_50inc);
clear sbmodrepdark sbmodreplight
sbmodattdark10 = SBparameters(sbmodattdark, 'R_cw', R_cw_10inc);
sbmodattlight10 = SBparameters(sbmodattlight, 'R_cw', R_cw_10inc);
sbmodattdark50 = SBparameters(sbmodattdark, 'R_cw', R_cw_50inc);
sbmodattlight50 = SBparameters(sbmodattlight, 'R_cw', R_cw_50inc);
clear sbmodattdark sbmodattlight
%Asymmetric Spontaneous Simulations, 10% increase in parameter R_cw
sboutput_spont_Rcw10 = SBsimulate(sbmodspont10, 'ode15s', tspan, [], myodeoptions);
%Asymmetric Spontaneous Simulations, 50% increase in parameter R_cw
sboutput_spont_Rcw50 = SBsimulate(sbmodspont50, 'ode15s', tspan, [], myodeoptions);
%Asymmetric Repellent Simulations, 10% increase in parameter R_cw
sboutput_rep_dark1_Rcw10 = SBsimulate(sbmodrepdark10, 'ode15s', dark1, [], myodeoptions);
initcondafterdark1 = sboutput_rep_dark1_Rcw10.statevalues(end,:);
sboutput_rep_light_Rcw10 = SBsimulate(sbmodreplight10, 'ode15s', lighton, initcondafterdark1, myodeoptions);
initcondafterlight = sboutput_rep_light_Rcw10.statevalues(end,:);
sboutput_rep_dark2_Rcw10 = SBsimulate(sbmodrepdark10, 'ode15s', dark2, initcondafterlight, myodeoptions);
%Asymmetric Repellent Simulations, 50% increase in parmaeter R_cw
sboutput_rep_dark1_Rcw50 = SBsimulate(sbmodrepdark50, 'ode15s', dark1, [], myodeoptions);
initcondafterdark1 = sboutput_rep_dark1_Rcw50.statevalues(end,:);
sboutput_rep_light_Rcw50 = SBsimulate(sbmodreplight50, 'ode15s', lighton, initcondafterdark1, myodeoptions);
initcondafterlight = sboutput_rep_light_Rcw50.statevalues(end,:);
sboutput_rep_dark2_Rcw50 = SBsimulate(sbmodrepdark50, 'ode15s', dark2, initcondafterlight, myodeoptions);
%Asymmetric Attractant Simulations, 10% increase in parameter R_cw
sboutput_att_dark1_Rcw10 = SBsimulate(sbmodattdark10, 'ode15s', dark1, [], myodeoptions);
initcondafterdark1 = sboutput_att_dark1_Rcw10.statevalues(end,:);
sboutput_att_light_Rcw10 = SBsimulate(sbmodattlight10, 'ode15s', lighton, initcondafterdark1, myodeoptions);
initcondafterlight = sboutput_att_light_Rcw10.statevalues(end,:);
sboutput_att_dark2_Rcw10 = SBsimulate(sbmodattdark10, 'ode15s', dark2, initcondafterlight, myodeoptions);
%Asymmetric Attractant Simulations, 50% increase in parameter R_cw
sboutput_att_dark1_Rcw50 = SBsimulate(sbmodattdark50, 'ode15s', dark1, [], myodeoptions);
initcondafterdark1 = sboutput_att_dark1_Rcw50.statevalues(end,:);
sboutput_att_light_Rcw50 = SBsimulate(sbmodattlight50, 'ode15s', lighton, initcondafterdark1, myodeoptions);
initcondafterlight = sboutput_att_light_Rcw50.statevalues(end,:);
sboutput_att_dark2_Rcw50 = SBsimulate(sbmodattdark50, 'ode15s', dark2, initcondafterlight, myodeoptions);
A44cwindex = stateindexSB(sbmodspont10, 'A_cw43');
A44ccwindex = stateindexSB(sbmodspont10, 'A_ccw43');
ks_cw = SBparameters(sbmodspont10, 'ks_cw');
ks_cc = SBparameters(sbmodspont10, 'ks_cc');
yfig5cspontRcw10 = (sboutput_spont_Rcw10.statevalues(:, A44cwindex)*ks_cw + sboutput_spont_Rcw10.statevalues(:, A44ccwindex)*ks_cc) / ...
max(sboutput_spont_Rcw10.statevalues(:, A44cwindex)*ks_cw + sboutput_spont_Rcw10.statevalues(:, A44ccwindex)*ks_cc);
yfig5cspontRcw50 = (sboutput_spont_Rcw50.statevalues(:, A44cwindex)*ks_cw + sboutput_spont_Rcw50.statevalues(:, A44ccwindex)*ks_cc) / ...
max(sboutput_spont_Rcw50.statevalues(:, A44cwindex)*ks_cw + sboutput_spont_Rcw50.statevalues(:, A44ccwindex)*ks_cc);
A44cwindex = stateindexSB(sbmodrepdark10, 'A_cw43');
A44ccwindex = stateindexSB(sbmodrepdark10, 'A_ccw43');
ks_cw = SBparameters(sbmodrepdark10, 'ks_cw');
ks_cc = SBparameters(sbmodrepdark10, 'ks_cc');
tfig5crepRcw10 = [sboutput_rep_dark1_Rcw10.time(:)', sboutput_rep_light_Rcw10.time(:)', sboutput_rep_dark2_Rcw10.time(:)'];
A44cwrepRcw10 = [sboutput_rep_dark1_Rcw10.statevalues(:, A44cwindex);
sboutput_rep_light_Rcw10.statevalues(:, A44cwindex);
sboutput_rep_dark2_Rcw10.statevalues(:, A44cwindex)];
A44ccwrepRcw10 = [sboutput_rep_dark1_Rcw10.statevalues(:, A44ccwindex);
sboutput_rep_light_Rcw10.statevalues(:, A44ccwindex);
sboutput_rep_dark2_Rcw10.statevalues(:, A44ccwindex)];
yfig5crepRcw10 = (A44cwrepRcw10*ks_cw + A44ccwrepRcw10*ks_cc) / ...
max(A44cwrepRcw10*ks_cw + A44ccwrepRcw10*ks_cc);
tfig5crepRcw50 = [sboutput_rep_dark1_Rcw50.time(:)', sboutput_rep_light_Rcw50.time(:)', sboutput_rep_dark2_Rcw50.time(:)'];
A44cwrepRcw50 = [sboutput_rep_dark1_Rcw50.statevalues(:, A44cwindex);
sboutput_rep_light_Rcw50.statevalues(:, A44cwindex);
sboutput_rep_dark2_Rcw50.statevalues(:, A44cwindex)];
A44ccwrepRcw50 = [sboutput_rep_dark1_Rcw50.statevalues(:, A44ccwindex);
sboutput_rep_light_Rcw50.statevalues(:, A44ccwindex);
sboutput_rep_dark2_Rcw50.statevalues(:, A44ccwindex)];
yfig5crepRcw50 = (A44cwrepRcw50*ks_cw + A44ccwrepRcw50*ks_cc) / ...
max(A44cwrepRcw50*ks_cw + A44ccwrepRcw50*ks_cc);
A44cwindex = stateindexSB(sbmodattdark10, 'A_cw43');
A44ccwindex = stateindexSB(sbmodattdark10, 'A_ccw43');
ks_cw = SBparameters(sbmodattdark10, 'ks_cw');
ks_cc = SBparameters(sbmodattdark10, 'ks_cc');
tfig5cattRcw10 = [sboutput_att_dark1_Rcw10.time(:)', sboutput_att_light_Rcw10.time(:)', sboutput_att_dark2_Rcw10.time(:)'];
A44cwattRcw10 = [sboutput_att_dark1_Rcw10.statevalues(:, A44cwindex);
sboutput_att_light_Rcw10.statevalues(:, A44cwindex);
sboutput_att_dark2_Rcw10.statevalues(:, A44cwindex)];
A44ccwattRcw10 = [sboutput_att_dark1_Rcw10.statevalues(:, A44ccwindex);
sboutput_att_light_Rcw10.statevalues(:, A44ccwindex);
sboutput_att_dark2_Rcw10.statevalues(:, A44ccwindex)];
yfig5cattRcw10 = (A44cwattRcw10*ks_cw + A44ccwattRcw10*ks_cc) / ...
max(A44cwattRcw10*ks_cw + A44ccwattRcw10*ks_cc);
tfig5cattRcw50 = [sboutput_att_dark1_Rcw50.time(:)', sboutput_att_light_Rcw50.time(:)', sboutput_att_dark2_Rcw50.time(:)'];
A44cwattRcw50 = [sboutput_att_dark1_Rcw50.statevalues(:, A44cwindex);
sboutput_att_light_Rcw50.statevalues(:, A44cwindex);
sboutput_att_dark2_Rcw50.statevalues(:, A44cwindex)];
A44ccwattRcw50 = [sboutput_att_dark1_Rcw50.statevalues(:, A44ccwindex);
sboutput_att_light_Rcw50.statevalues(:, A44ccwindex);
sboutput_att_dark2_Rcw50.statevalues(:, A44ccwindex)];
yfig5cattRcw50 = (A44cwattRcw50*ks_cw + A44ccwattRcw50*ks_cc) / ...
max(A44cwattRcw50*ks_cw + A44ccwattRcw50*ks_cc);
figure
plot(tfig5crepRcw10, yfig5crepRcw10, 'y', 'linewidth', 2)
hold on
plot(tfig5crepRcw50, yfig5crepRcw50, 'k')
legend('R_{cw} increased 10%', 'R_{cw} increased 50%')
plot(sboutput_spont_Rcw10.time, yfig5cspontRcw10, 'y', 'linewidth', 2)
plot(sboutput_spont_Rcw50.time, yfig5cspontRcw50, 'k')
plot(tfig5cattRcw10, yfig5cattRcw10, 'y', 'linewidth', 2)
plot(tfig5cattRcw50, yfig5cattRcw50, 'k')
grid on
myaxis = axis; axis([0 60 0 1.2])
text(1, 1.1, 'repellent'); text(10, 1.1, 'spontaneous'); text(25, 1.1, 'attractant')
xlabel('time, s'); y

575. Aconfchange_cw21: A_cw21 => A_cw22
   rate = A_cw21 * (44 - 21) * ks_cw
   with ks_cw = 7
576. Aconfchange_ccw21: A_ccw21 => A_ccw22
   rate = A_ccw21 * (44 - 21) * ks_cc
   with ks_cc = 7
577. Aconfchange_cw22: A_cw22 => A_cw23
   rate = A_cw22 * (44 - 22) * ks_cw
   with ks_cw = 7
578. Aconfchange_ccw22: A_ccw22 => A_ccw23
   rate = A_ccw22 * (44 - 22) * ks_cc
   with ks_cc = 7
579. Aconfchange_cw23: A_cw23 => A_cw24
   rate = A_cw23 * (44 - 23) * ks_cw
   with ks_cw = 7
580. Aconfchange_ccw23: A_ccw23 => A_ccw24
   rate = A_ccw23 * (44 - 23) * ks_cc
   with ks_cc = 7
581. Aconfchange_cw24: A_cw24 => A_cw25
   rate = A_cw24 * (44 - 24) * ks_cw
   with ks_cw = 7
582. Aconfchange_ccw24: A_ccw24 => A_ccw25
   rate = A_ccw24 * (44 - 24) * ks_cc
   with ks_cc = 7
583. Aconfchange_cw25: A_cw25 => A_cw26
   rate = A_cw25 * (44 - 25) * ks_cw
   with ks_cw = 7
584. Aconfchange_ccw25: A_ccw25 => A_ccw26
   rate = A_ccw25 * (44 - 25) * ks_cc
   with ks_cc = 7
585. Aconfchange_cw26: A_cw26 => A_cw27
   rate = A_cw26 * (44 - 26) * ks_cw
   with ks_cw = 7
586. Aconfchange_ccw26: A_ccw26 => A_ccw27
   rate = A_ccw26 * (44 - 26) * ks_cc
   with ks_cc = 7
587. Aconfchange_cw27: A_cw27 => A_cw28
   rate = A_cw27 * (44 - 27) * ks_cw
   with ks_cw = 7
588. Aconfchange_ccw27: A_ccw27 => A_ccw28
   rate = A_ccw27 * (44 - 27) * ks_cc
   with ks_cc = 7
589. Aconfchange_cw28: A_cw28 => A_cw29
   rate = A_cw28 * (44 - 28) * ks_cw
   with ks_cw = 7
590. Aconfchange_ccw28: A_ccw28 => A_ccw29
   rate = A_ccw28 * (44 - 28) * ks_cc
   with ks_cc = 7
591. Aconfchange_cw29: A_cw29 => A_cw30
   rate = A_cw29 * (44 - 29) * ks_cw
   with ks_cw = 7
592. Aconfchange_ccw29: A_ccw29 => A_ccw30
   rate = A_ccw29 * (44 - 29) * ks_cc
   with ks_cc = 7
593. Aconfchange_cw30: A_cw30 => A_cw31
   rate = A_cw30 * (44 - 30) * ks_cw
   with ks_cw = 7
594. Aconfchange_ccw30: A_ccw30 => A_ccw31
   rate = A_ccw30 * (44 - 30) * ks_cc
   with ks_cc = 7
595. Aconfchange_cw31: A_cw31 => A_cw32
   rate = A_cw31 * (44 - 31) * ks_cw
   with ks_cw = 7
596. Aconfchange_ccw31: A_ccw31 => A_ccw32
   rate = A_ccw31 * (44 - 31) * ks_cc
   with ks_cc = 7
597. Aconfchange_cw32: A_cw32 => A_cw33
   rate = A_cw32 * (44 - 32) * ks_cw
   with ks_cw = 7
598. Aconfchange_ccw32: A_ccw32 => A_ccw33
   rate = A_ccw32 * (44 - 32) * ks_cc
   with ks_cc = 7
599. Aconfchange_cw33: A_cw33 => A_cw34
   rate = A_cw33 * (44 - 33) * ks_cw
   with ks_cw = 7
600. Aconfchange_ccw33: A_ccw33 => A_ccw34
   rate = A_ccw33 * (44 - 33) * ks_cc
   with ks_cc = 7
601. Aconfchange_cw34: A_cw34 => A_cw35
   rate = A_cw34 * (44 - 34) * ks_cw
   with ks_cw = 7
602. Aconfchange_ccw34: A_ccw34 => A_ccw35
   rate = A_ccw34 * (44 - 34) * ks_cc
   with ks_cc = 7
603. Aconfchange_cw35: A_cw35 => A_cw36
   rate = A_cw35 * (44 - 35) * ks_cw
   with ks_cw = 7
604. Aconfchange_ccw35: A_ccw35 => A_ccw36
   rate = A_ccw35 * (44 - 35) * ks_cc
   with ks_cc = 7
605. Aconfchange_cw36: A_cw36 => A_cw37
   rate = A_cw36 * (44 - 36) * ks_cw
   with ks_cw = 7
606. Aconfchange_ccw36: A_ccw36 => A_ccw37
   rate = A_ccw36 * (44 - 36) * ks_cc
   with ks_cc = 7
607. Aconfchange_cw37: A_cw37 => A_cw38
   rate = A_cw37 * (44 - 37) * ks_cw
   with ks_cw = 7
608. Aconfchange_ccw37: A_ccw37 => A_ccw38
   rate = A_ccw37 * (44 - 37) * ks_cc
   with ks_cc = 7
609. Aconfchange_cw38: A_cw38 => A_cw39
   rate = A_cw38 * (44 - 38) * ks_cw
   with ks_cw = 7
610. Aconfchange_ccw38: A_ccw38 => A_ccw39
   rate = A_ccw38 * (44 - 38) * ks_cc
   with ks_cc = 7
611. Aconfchange_cw39: A_cw39 => A_cw40
   rate = A_cw39 * (44 - 39) * ks_cw
   with ks_cw = 7
612. Aconfchange_ccw39: A_ccw39 => A_ccw40
   rate = A_ccw39 * (44 - 39) * ks_cc
   with ks_cc = 7
613. Aconfchange_cw40: A_cw40 => A_cw41
   rate = A_cw40 * (44 - 40) * ks_cw
   with ks_cw = 7
614. Aconfchange_ccw40: A_ccw40 => A_ccw41
   rate = A_ccw40 * (44 - 40) * ks_cc
   with ks_cc = 7
615. Aconfchange_cw41: A_cw41 => A_cw42
   rate = A_cw41 * (44 - 41) * ks_cw
   with ks_cw = 7
616. Aconfchange_ccw41: A_ccw41 => A_ccw42
   rate = A_ccw41 * (44 - 41) * ks_cc
   with ks_cc = 7
617. Aconfchange_cw42: A_cw42 => A_cw43
   rate = A_cw42 * (44 - 42) * ks_cw
   with ks_cw = 7
618. Aconfchange_ccw42: A_ccw42 => A_ccw43
   rate = A_ccw42 * (44 - 42) * ks_cc
   with ks_cc = 7
619. Aconfchange_cw43: A_cw43 => Stop_cw + A_cw44
   rate = A_cw43 * ks_cw
   with ks_cw = 7
620. Aconfchange_ccw43: A_ccw43 => Stop_ccw + A_ccw44
   rate = A_ccw43 * ks_cc
   with ks_cc = 7
621. Stop_cwtoRev: Stop_cw => (nothing)
   rate = Stop_cw * kstop_cw
   with kstop_cw = 2.48
622. Stop_ccwtoRev: Stop_ccw => (nothing)
   rate = Stop_ccw * kstop_cc
   with kstop_cc = 2.48
623. C_cwtoE_cw0: (nothing) => E_cw0
   modifier: C_cw0 (raises the rate)
   rate = C_cw0 * k20_cw * exp(0 * C_cw)
   with k20_cw = 2.07e-09, C_cw = 0.6
624. C_ccwtoE_ccw0: (nothing) => E_ccw0
   modifier: C_ccw0 (raises the rate)
   rate = C_ccw0 * k20_cc * exp(0 * C_cc)
   with k20_cc = 2.07e-09, C_cc = 0.6
625. C_cwtoE_cw1: (nothing) => E_cw1
   modifier: C_cw1 (raises the rate)
   rate = C_cw1 * k20_cw * exp(1 * C_cw)
   with k20_cw = 2.07e-09, C_cw = 0.6
626. C_ccwtoE_ccw1: (nothing) => E_ccw1
   modifier: C_ccw1 (raises the rate)
   rate = C_ccw1 * k20_cc * exp(1 * C_cc)
   with k20_cc = 2.07e-09, C_cc = 0.6
627. C_cwtoE_cw2: (nothing) => E_cw2
   modifier: C_cw2 (raises the rate)
   rate = C_cw2 * k20_cw * exp(2 * C_cw)
   with k20_cw = 2.07e-09, C_cw = 0.6
628. C_ccwtoE_ccw2: (nothing) => E_ccw2
   modifier: C_ccw2 (raises the rate)
   rate = C_ccw2 * k20_cc * exp(2 * C_cc)
   with k20_cc = 2.07e-09, C_cc = 0.6
629. C_cwtoE_cw3: (nothing) => E_cw3
   modifier: C_cw3 (raises the rate)
   rate = C_cw3 * k20_cw * exp(3 * C_cw)
   with k20_cw = 2.07e-09, C_cw = 0.6
630. C_ccwtoE_ccw3: (nothing) => E_ccw3
   modifier: C_ccw3 (raises the rate)
   rate = C_ccw3 * k20_cc * exp(3 * C_cc)
   with k20_cc = 2.07e-09, C_cc = 0.6
631. C_cwtoE_cw4: (nothing) => E_cw4
   modifier: C_cw4 (raises the rate)
   rate = C_cw4 * k20_cw * exp(4 * C_cw)
   with k20_cw = 2.07e-09, C_cw = 0.6
632. C_ccwtoE_ccw4: (nothing) => E_ccw4
   modifier: C_ccw4 (raises the rate)
   rate = C_ccw4 * k20_cc * exp(4 * C_cc)
   with k20_cc = 2.07e-09, C_cc = 0.6
633. C_cwtoE_cw5: (nothing) => E_cw5
   modifier: C_cw5 (raises the rate)
   rate = C_cw5 * k20_cw * exp(5 * C_cw)
   with k20_cw = 2.07e-09, C_cw = 0.6
634. C_ccwtoE_ccw5: (nothing) => E_ccw5
   modifier: C_ccw5 (raises the rate)
   rate = C_ccw5 * k20_cc * exp(5 * C_cc)
   with k20_cc = 2.07e-09, C_cc = 0.6
635. C_cwtoE_cw6: (nothing) => E_cw6
   modifier: C_cw6 (raises the rate)
   rate = C_cw6 * k20_cw * exp(6 * C_cw)
   with k20_cw = 2.07e-09, C_cw = 0.6
636. C_ccwtoE_ccw6: (nothing) => E_ccw6
   modifier: C_ccw6 (raises the rate)
   rate = C_ccw6 * k20_cc * exp(6 * C_cc)
   with k20_cc = 2.07e-09, C_cc = 0.6
637. C_cwtoE_cw7: (nothing) => E_cw7
   modifier: C_cw7 (raises the rate)
   rate = C_cw7 * k20_cw * exp(7 * C_cw)
   with k20_cw = 2.07e-09, C_cw = 0.6
638. C_ccwtoE_ccw7: (nothing) => E_ccw7
   modifier: C_ccw7 (raises the rate)
   rate = C_ccw7 * k20_cc * exp(7 * C_cc)
   with k20_cc = 2.07e-09, C_cc = 0.6
639. C_cwtoE_cw8: (nothing) => E_cw8
   modifier: C_cw8 (raises the rate)
   rate = C_cw8 * k20_cw * exp(8 * C_cw)
   with k20_cw = 2.07e-09, C_cw = 0.6
640. C_ccwtoE_ccw8: (nothing) => E_ccw8
   modifier: C_ccw8 (raises the rate)
   rate = C_ccw8 * k20_cc * exp(8 * C_cc)
   with k20_cc = 2.07e-09, C_cc = 0.6
641. C_cwtoE_cw9: (nothing) => E_cw9
   modifier: C_cw9 (raises the rate)
   rate = C_cw9 * k20_cw * exp(9 * C_cw)
   with k20_cw = 2.07e-09, C_cw = 0.6
642. C_ccwtoE_ccw9: (nothing) => E_ccw9
   modifier: C_ccw9 (raises the rate)
   rate = C_ccw9 * k20_cc * exp(9 * C_cc)
   with k20_cc = 2.07e-09, C_cc = 0.6
643. C_cwtoE_cw10: (nothing) => E_cw10
   modifier: C_cw10 (raises the rate)
   rate = C_cw10 * k20_cw * exp(10 * C_cw)
   with k20_cw = 2.07e-09, C_cw = 0.6
644. C_ccwtoE_ccw10: (nothing) => E_ccw10
   modifier: C_ccw10 (raises the rate)
   rate = C_ccw10 * k20_cc * exp(10 * C_cc)
   with k20_cc = 2.07e-09, C_cc = 0.6
645. C_cwtoE_cw11: (nothing) => E_cw11
   modifier: C_cw11 (raises the rate)
   rate = C_cw11 * k20_cw * exp(11 * C_cw)
   with k20_cw = 2.07e-09, C_cw = 0.6
646. C_ccwtoE_ccw11: (nothing) => E_ccw11
   modifier: C_ccw11 (raises the rate)
   rate = C_ccw11 * k20_cc * exp(11 * C_cc)
   with k20_cc = 2.07e-09, C_cc = 0.6
647. C_cwtoE_cw12: (nothing) => E_cw12
   modifier: C_cw12 (raises the rate)
   rate = C_cw12 * k20_cw * exp(12 * C_cw)
   with k20_cw = 2.07e-09, C_cw = 0.6
648. C_ccwtoE_ccw12: (nothing) => E_ccw12
   modifier: C_ccw12 (raises the rate)
   rate = C_ccw12 * k20_cc * exp(12 * C_cc)
   with k20_cc = 2.07e-09, C_cc = 0.6
649. C_cwtoE_cw13: (nothing) => E_cw13
   modifier: C_cw13 (raises the rate)
   rate = C_cw13 * k20_cw * exp(13 * C_cw)
   with k20_cw = 2.07e-09, C_cw = 0.6
650. C_ccwtoE_ccw13: (nothing) => E_ccw13
   modifier: C_ccw13 (raises the rate)
   rate = C_ccw13 * k20_cc * exp(13 * C_cc)
   with k20_cc = 2.07e-09, C_cc = 0.6
651. C_cwtoE_cw14: (nothing) => E_cw14
   modifier: C_cw14 (raises the rate)
   rate = C_cw14 * k20_cw * exp(14 * C_cw)
   with k20_cw = 2.07e-09, C_cw = 0.6
652. C_ccwtoE_ccw14: (nothing) => E_ccw14
   modifier: C_ccw14 (raises the rate)
   rate = C_ccw14 * k20_cc * exp(14 * C_cc)
   with k20_cc = 2.07e-09, C_cc = 0.6
653. C_cwtoE_cw15: (nothing) => E_cw15
   modifier: C_cw15 (raises the rate)
   rate = C_cw15 * k20_cw * exp(15 * C_cw)
   with k20_cw = 2.07e-09, C_cw = 0.6
654. C_ccwtoE_ccw15: (nothing) => E_ccw15
   modifier: C_ccw15 (raises the rate)
   rate = C_ccw15 * k20_cc * exp(15 * C_cc)
   with k20_cc = 2.07e-09, C_cc = 0.6
655. C_cwtoE_cw16: (nothing) => E_cw16
   modifier: C_cw16 (raises the rate)
   rate = C_cw16 * k20_cw * exp(16 * C_cw)
   with k20_cw = 2.07e-09, C_cw = 0.6
656. C_ccwtoE_ccw16: (nothing) => E_ccw16
   modifier: C_ccw16 (raises the rate)
   rate = C_ccw16 * k20_cc * exp(16 * C_cc)
   with k20_cc = 2.07e-09, C_cc = 0.6
657. C_cwtoE_cw17: (nothing) => E_cw17
   modifier: C_cw17 (raises the rate)
   rate = C_cw17 * k20_cw * exp(17 * C_cw)
   with k20_cw = 2.07e-09, C_cw = 0.6
658. C_ccwtoE_ccw17: (nothing) => E_ccw17
   modifier: C_ccw17 (raises the rate)
   rate = C_ccw17 * k20_cc * exp(17 * C_cc)
   with k20_cc = 2.07e-09, C_cc = 0.6
659. C_cwtoE_cw18: (nothing) => E_cw18
   modifier: C_cw18 (raises the rate)
   rate = C_cw18 * k20_cw * exp(18 * C_cw)
   with k20_cw = 2.07e-09, C_cw = 0.6
660. C_ccwtoE_ccw18: (nothing) => E_ccw18
   modifier: C_ccw18 (raises the rate)
   rate = C_ccw18 * k20_cc * exp(18 * C_cc)
   with k20_cc = 2.07e-09, C_cc = 0.6
661. C_cwtoE_cw19: (nothing) => E_cw19
   modifier: C_cw19 (raises the rate)
   rate = C_cw19 * k20_cw * exp(19 * C_cw)
   with k20_cw = 2.07e-09, C_cw = 0.6
662. C_ccwtoE_ccw19: (nothing) => E_ccw19
   modifier: C_ccw19 (raises the rate)
   rate = C_ccw19 * k20_cc * exp(19 * C_cc)
   with k20_cc = 2.07e-09, C_cc = 0.6
663. C_cwtoE_cw20: (nothing) => E_cw20
   modifier: C_cw20 (raises the rate)
   rate = C_cw20 * k20_cw * exp(20 * C_cw)
   with k20_cw = 2.07e-09, C_cw = 0.6
664. C_ccwtoE_ccw20: (nothing) => E_ccw20
   modifier: C_ccw20 (raises the rate)
   rate = C_ccw20 * k20_cc * exp(20 * C_cc)
   with k20_cc = 2.07e-09, C_cc = 0.6
665. C_cwtoE_cw21: (nothing) => E_cw21
   modifier: C_cw21 (raises the rate)
   rate = C_cw21 * k20_cw * exp(21 * C_cw)
   with k20_cw = 2.07e-09, C_cw = 0.6
666. C_ccwtoE_ccw21: (nothing) => E_ccw21
   modifier: C_ccw21 (raises the rate)
   rate = C_ccw21 * k20_cc * exp(21 * C_cc)
   with k20_cc = 2.07e-09, C_cc = 0.6
667. C_cwtoE_cw22: (nothing) => E_cw22
   modifier: C_cw22 (raises the rate)
   rate = C_cw22 * k20_cw * exp(22 * C_cw)
   with k20_cw = 2.07e-09, C_cw = 0.6
668. C_ccwtoE_ccw22: (nothing) => E_ccw22
   modifier: C_ccw22 (raises the rate)
   rate = C_ccw22 * k20_cc * exp(22 * C_cc)
   with k20_cc = 2.07e-09, C_cc = 0.6
669. C_cwtoE_cw23: (nothing) => E_cw23
   modifier: C_cw23 (raises the rate)
   rate = C_cw23 * k20_cw * exp(23 * C_cw)
   with k20_cw = 2.07e-09, C_cw = 0.6
670. C_ccwtoE_ccw23: (nothing) => E_ccw23
   modifier: C_ccw23 (raises the rate)
   rate = C_ccw23 * k20_cc * exp(23 * C_cc)
   with k20_cc = 2.07e-09, C_cc = 0.6
671. C_cwtoE_cw24: (nothing) => E_cw24
   modifier: C_cw24 (raises the rate)
   rate = C_cw24 * k20_cw * exp(24 * C_cw)
   with k20_cw = 2.07e-09, C_cw = 0.6
672. C_ccwtoE_ccw24: (nothing) => E_ccw24
   modifier: C_ccw24 (raises the rate)
   rate = C_ccw24 * k20_cc * exp(24 * C_cc)
   with k20_cc = 2.07e-09, C_cc = 0.6
673. C_cwtoE_cw25: (nothing) => E_cw25
   modifier: C_cw25 (raises the rate)
   rate = C_cw25 * k20_cw * exp(25 * C_cw)
   with k20_cw = 2.07e-09, C_cw = 0.6
674. C_ccwtoE_ccw25: (nothing) => E_ccw25
   modifier: C_ccw25 (raises the rate)
   rate = C_ccw25 * k20_cc * exp(25 * C_cc)
   with k20_cc = 2.07e-09, C_cc = 0.6
675. C_cwtoE_cw26: (nothing) => E_cw26
   modifier: C_cw26 (raises the rate)
   rate = C_cw26 * k20_cw * exp(26 * C_cw)
   with k20_cw = 2.07e-09, C_cw = 0.6
676. C_ccwtoE_ccw26: (nothing) => E_ccw26
   modifier: C_ccw26 (raises the rate)
   rate = C_ccw26 * k20_cc * exp(26 * C_cc)
   with k20_cc = 2.07e-09, C_cc = 0.6
677. C_cwtoE_cw27: (nothing) => E_cw27
   modifier: C_cw27 (raises the rate)
   rate = C_cw27 * k20_cw * exp(27 * C_cw)
   with k20_cw = 2.07e-09, C_cw = 0.6
678. C_ccwtoE_ccw27: (nothing) => E_ccw27
   modifier: C_ccw27 (raises the rate)
   rate = C_ccw27 * k20_cc * exp(27 * C_cc)
   with k20_cc = 2.07e-09, C_cc = 0.6
679. C_cwtoE_cw28: (nothing) => E_cw28
   modifier: C_cw28 (raises the rate)
   rate = C_cw28 * k20_cw * exp(28 * C_cw)
   with k20_cw = 2.07e-09, C_cw = 0.6
680. C_ccwtoE_ccw28: (nothing) => E_ccw28
   modifier: C_ccw28 (raises the rate)
   rate = C_ccw28 * k20_cc * exp(28 * C_cc)
   with k20_cc = 2.07e-09, C_cc = 0.6
681. C_cwtoE_cw29: (nothing) => E_cw29
   modifier: C_cw29 (raises the rate)
   rate = C_cw29 * k20_cw * exp(29 * C_cw)
   with k20_cw = 2.07e-09, C_cw = 0.6
682. C_ccwtoE_ccw29: (nothing) => E_ccw29
   modifier: C_ccw29 (raises the rate)
   rate = C_ccw29 * k20_cc * exp(29 * C_cc)
   with k20_cc = 2.07e-09, C_cc = 0.6
683. C_cwtoE_cw30: (nothing) => E_cw30
   modifier: C_cw30 (raises the rate)
   rate = C_cw30 * k20_cw * exp(30 * C_cw)
   with k20_cw = 2.07e-09, C_cw = 0.6
684. C_ccwtoE_ccw30: (nothing) => E_ccw30
   modifier: C_ccw30 (raises the rate)
   rate = C_ccw30 * k20_cc * exp(30 * C_cc)
   with k20_cc = 2.07e-09, C_cc = 0.6
685. C_cwtoE_cw31: (nothing) => E_cw31
   modifier: C_cw31 (raises the rate)
   rate = C_cw31 * k20_cw * exp(31 * C_cw)
   with k20_cw = 2.07e-09, C_cw = 0.6
686. C_ccwtoE_ccw31: (nothing) => E_ccw31
   modifier: C_ccw31 (raises the rate)
   rate = C_ccw31 * k20_cc * exp(31 * C_cc)
   with k20_cc = 2.07e-09, C_cc = 0.6
687. C_cwtoE_cw32: (nothing) => E_cw32
   modifier: C_cw32 (raises the rate)
   rate = C_cw32 * k20_cw * exp(32 * C_cw)
   with k20_cw = 2.07e-09, C_cw = 0.6
688. C_ccwtoE_ccw32: (nothing) => E_ccw32
   modifier: C_ccw32 (raises the rate)
   rate = C_ccw32 * k20_cc * exp(32 * C_cc)
   with k20_cc = 2.07e-09, C_cc = 0.6
689. C_cwtoE_cw33: (nothing) => E_cw33
   modifier: C_cw33 (raises the rate)
   rate = C_cw33 * k20_cw * exp(33 * C_cw)
   with k20_cw = 2.07e-09, C_cw = 0.6
690. C_ccwtoE_ccw33: (nothing) => E_ccw33
   modifier: C_ccw33 (raises the rate)
   rate = C_ccw33 * k20_cc * exp(33 * C_cc)
   with k20_cc = 2.07e-09, C_cc = 0.6
691. C_cwtoE_cw34: (nothing) => E_cw34
   modifier: C_cw34 (raises the rate)
   rate = C_cw34 * k20_cw * exp(34 * C_cw)
   with k20_cw = 2.07e-09, C_cw = 0.6
692. C_ccwtoE_ccw34: (nothing) => E_ccw34
   modifier: C_ccw34 (raises the rate)
   rate = C_ccw34 * k20_cc * exp(34 * C_cc)
   with k20_cc = 2.07e-09, C_cc = 0.6
693. C_cwtoE_cw35: (nothing) => E_cw35
   modifier: C_cw35 (raises the rate)
   rate = C_cw35 * k20_cw * exp(35 * C_cw)
   with k20_cw = 2.07e-09, C_cw = 0.6
694. C_ccwtoE_ccw35: (nothing) => E_ccw35
   modifier: C_ccw35 (raises the rate)
   rate = C_ccw35 * k20_cc * exp(35 * C_cc)
   with k20_cc = 2.07e-09, C_cc = 0.6
695. C_cwtoE_cw36: (nothing) => E_cw36
   modifier: C_cw36 (raises the rate)
   rate = C_cw36 * k20_cw * exp(36 * C_cw)
   with k20_cw = 2.07e-09, C_cw = 0.6
696. C_ccwtoE_ccw36: (nothing) => E_ccw36
   modifier: C_ccw36 (raises the rate)
   rate = C_ccw36 * k20_cc * exp(36 * C_cc)
   with k20_cc = 2.07e-09, C_cc = 0.6
697. C_cwtoE_cw37: (nothing) => E_cw37
   modifier: C_cw37 (raises the rate)
   rate = C_cw37 * k20_cw * exp(37 * C_cw)
   with k20_cw = 2.07e-09, C_cw = 0.6
698. C_ccwtoE_ccw37: (nothing) => E_ccw37
   modifier: C_ccw37 (raises the rate)
   rate = C_ccw37 * k20_cc * exp(37 * C_cc)
   with k20_cc = 2.07e-09, C_cc = 0.6
699. C_cwtoE_cw38: (nothing) => E_cw38
   modifier: C_cw38 (raises the rate)
   rate = C_cw38 * k20_cw * exp(38 * C_cw)
   with k20_cw = 2.07e-09, C_cw = 0.6
700. C_ccwtoE_ccw38: (nothing) => E_ccw38
   modifier: C_ccw38 (raises the rate)
   rate = C_ccw38 * k20_cc * exp(38 * C_cc)
   with k20_cc = 2.07e-09, C_cc = 0.6
701. C_cwtoE_cw39: (nothing) => E_cw39
   modifier: C_cw39 (raises the rate)
   rate = C_cw39 * k20_cw * exp(39 * C_cw)
   with k20_cw = 2.07e-09, C_cw = 0.6
702. C_ccwtoE_ccw39: (nothing) => E_ccw39
   modifier: C_ccw39 (raises the rate)
   rate = C_ccw39 * k20_cc * exp(39 * C_cc)
   with k20_cc = 2.07e-09, C_cc = 0.6
703. C_cwtoE_cw40: (nothing) => E_cw40
   modifier: C_cw40 (raises the rate)
   rate = C_cw40 * k20_cw * exp(40 * C_cw)
   with k20_cw = 2.07e-09, C_cw = 0.6
704. C_ccwtoE_ccw40: (nothing) => E_ccw40
   modifier: C_ccw40 (raises the rate)
   rate = C_ccw40 * k20_cc * exp(40 * C_cc)
   with k20_cc = 2.07e-09, C_cc = 0.6
705. C_cwtoE_cw41: (nothing) => E_cw41
   modifier: C_cw41 (raises the rate)
   rate = C_cw41 * k20_cw * exp(41 * C_cw)
   with k20_cw = 2.07e-09, C_cw = 0.6
706. C_ccwtoE_ccw41: (nothing) => E_ccw41
   modifier: C_ccw41 (raises the rate)
   rate = C_ccw41 * k20_cc * exp(41 * C_cc)
   with k20_cc = 2.07e-09, C_cc = 0.6
707. C_cwtoE_cw42: (nothing) => E_cw42
   modifier: C_cw42 (raises the rate)
   rate = C_cw42 * k20_cw * exp(42 * C_cw)
   with k20_cw = 2.07e-09, C_cw = 0.6
708. C_ccwtoE_ccw42: (nothing) => E_ccw42
   modifier: C_ccw42 (raises the rate)
   rate = C_ccw42 * k20_cc * exp(42 * C_cc)
   with k20_cc = 2.07e-09, C_cc = 0.6
709. C_cwtoE_cw43: (nothing) => E_cw43
   modifier: C_cw43 (raises the rate)
   rate = C_cw43 * k20_cw * exp(43 * C_cw)
   with k20_cw = 2.07e-09, C_cw = 0.6
710. C_ccwtoE_ccw43: (nothing) => E_ccw43
   modifier: C_ccw43 (raises the rate)
   rate = C_ccw43 * k20_cc * exp(43 * C_cc)
   with k20_cc = 2.07e-09, C_cc = 0.6
711. C_cwtoE_cw44: (nothing) => E_cw44
   modifier: C_cw44 (raises the rate)
   rate = C_cw44 * k20_cw * exp(44 * C_cw)
   with k20_cw = 2.07e-09, C_cw = 0.6
712. C_ccwtoE_ccw44: (nothing) => E_ccw44
   modifier: C_ccw44 (raises the rate)
   rate = C_ccw44 * k20_cc * exp(44 * C_cc)
   with k20_cc = 2.07e-09, C_cc = 0.6
713. Start_cwtoR_cw0: Start_cw => R_cw0
   modifiers: Esum_cw (lowers the rate), E_cw0
   rate = Start_cw * kstop_cw * E_cw0 / Esum_cw
   with kstop_cw = 2.48
714. Start_ccwtoR_ccw0: Start_ccw => R_ccw0
   modifiers: Esum_ccw (lowers the rate), E_ccw0
   rate = Start_ccw * kstop_cc * E_ccw0 / Esum_ccw
   with kstop_cc = 2.48
715. Start_cwtoR_cw1: Start_cw => R_cw1
   modifiers: Esum_cw (lowers the rate), E_cw1
   rate = Start_cw * kstop_cw * E_cw1 / Esum_cw
   with kstop_cw = 2.48